Compound: Moxalactam
KEGG compound C07231
Also called: Latamoxef

[Properties]
  Formula: C20H20N6O9S
  Exact mass: 520.1012
  Mol weight: 520.47

[Comment]
  Same as: D08109

[Cross-references]
  CAS: 64952-97-2
  PubChem: 9440
  ChEBI: 599928
  PDB-CCD: MXL[PDBj]
  J-GLOBAL: J19.504I
